Caption: The GA biosynthetic pathway in pea shoots. Product structures are represented for the cytochrome P450 monooxygenase-mediated steps showing the steps catalyzed by ent-kaurene oxidase (KO) and ent-kaurenoic acid oxidase (KAO). The steps blocked by the pea mutants (ls, lh, na, le, and sln) are indicated. Steps catalyzed by copalyl diphosphate synthase (CPS) and ent-kaurene synthase (KS) are also indicated.
Paper: The Pea Gene LH Encodes ent-Kaurene Oxidase. Sandra E. Davidson, et al. Plant Physiol. 2004 Mar;134(3):1123-1134. PMC389936, F1
Pathway figure: The GA biosynthetic pathway in pea shoots
